# Tauroursodeoxycholic acid
KEGG compound C16868
Also called: N-(3alpha,7beta-Dihydroxy-5beta-cholan-24-oyl)-taurine

## Properties
Formula: C26H45NO6S
Exact mass: 499.2968
Mol weight: 499.71

## Classification
Lipids > ST  Sterol lipids > ST05 Steroid conjugates > ST0504 Taurine conjugates

## Comment
Same as: D11836

## Cross-references
CAS: 14605-22-2
PubChem: 96023383
ChEBI: 80774
LIPIDMAPS: LMST05040015
PDB-CCD: 5D5[PDBj]
NIKKAJI: J339.141H
